GLI1: innate immunity interactions
Curated in InnateDB. Organism: Homo sapiens.

GLI1 physically associates with BCL2 promoter (physical association; BCL2 DNA). chromatin immunoprecipitation assay, cholangiocarcinoma cell line, PMID 21483830
GLI1 physically associates with MUC5AC promoter (physical association). chromatin immunoprecipitation assay, epithelial cell, colorectal adenocarcinoma cell line, PMID 25166306